D-Dab3-polymyxin B1, D-Dab3-polymyxin B2 biosynthetic gene cluster from Paenibacillus polymyxa PKB1 (MIBiG BGC0003169)

Organism: Paenibacillus polymyxa PKB1 (NCBI taxon 1406)
Biosynthetic class: NRPS, Type I (release by macrolactamization)
Locus: JN660148. Evidence linking the locus to the compound: Correlation of genomic and metabolomic data [doi:10.1016/j.chembiol.2011.09.017]
Annotation: completeness complete, quality high, entry pending.

Compounds
D-Dab3-polymyxin B1: C56H98N16O13, 1202.7499 Da; class Lipopeptide, Macrocyclic; SMILES O=C(N[C@@H](CCNC1=O)C(N[C@@H](CCN)C(N[C@H](CC2=CC=CC=C2)C(N[C@@H]([C@H](O)C)C(N[C@@H](CCN)C(N[C@H](C(N[C@H]1[C@H](O)C)=O)CCN)=O)=O)=O)=O)=O)[C@@H](CCN)NC([C@@H](NC([C@@H](NC(CCCCC(C)CC)=O)CCN)=O)[C@H](O)C)=O; structure evidence: MS/MS [doi:10.1016/j.chembiol.2011.09.017]; Chemical derivatisation [doi:10.1016/j.chembiol.2011.09.017]
D-Dab3-polymyxin B2: C55H96N16O13, 1188.7343 Da; class Lipopeptide, Macrocyclic; SMILES O=C(N[C@@H](CCNC1=O)C(N[C@@H](CCN)C(N[C@H](CC2=CC=CC=C2)C(N[C@@H](CC(C)C)C(N[C@@H](CCN)C(N[C@H](C(N[C@H]1[C@H](O)C)=O)CCN)=O)=O)=O)=O)=O)[C@@H](CCN)NC([C@@H](NC([C@@H](NC(CCCCC(C)C)=O)CCN)=O)[C@H](O)C)=O; structure evidence: MS/MS [doi:10.1016/j.chembiol.2011.09.017]; Chemical derivatisation [doi:10.1016/j.chembiol.2011.09.017]

Genes, in cluster order
pmxA (AEZ51516.1; 4918 aa, + strand): PmxA. predicted role: biosynthetic; domain order AMP-binding - PCP - Epimerization - TIGR01720 - Condensation_DCL - AMP-binding - PCP - Condensation_LCL - AMP-binding - PCP - Condensation_LCL - AMP-binding - PCP - Condensation_LCL
pmxB (AEZ51517.1; 1102 aa, + strand): PmxB. predicted role: biosynthetic; domain order AMP-binding - PCP - Thioesterase
pmxC (AEZ51518.1; 608 aa, + strand): PmxC. predicted role: transport
pmxD (AEZ51519.1; 577 aa, + strand): PmxD. predicted role: transport
pmxE (AEZ51520.1; 6273 aa, + strand): PmxE. predicted role: biosynthetic; domain order Condensation_Starter - AMP-binding - PCP - Condensation_LCL - AMP-binding - PCP - Condensation_LCL - AMP-binding - PCP - Epimerization - TIGR01720 - Condensation_DCL - AMP-binding - PCP - Condensation_LCL - AMP-binding - PCP - Condensation_LCL
AEZ51521.1 (211 aa, + strand): hypothetical protein

References: doi:10.1016/j.chembiol.2011.09.017